# nudF to yqxK operon

Organism: Bacillus subtilis 168
Source: SubtiWiki

Genes in order:
1. nudF (BSU_23610): unknown
2. yqxK (BSU_23600): unknown
